Relations of Homo sapiens PAGE2B in Comparative Toxicogenomics Database, through Pathway Commons

PAGE2B is affected by 4,4'-sulfonyldiphenol [PMID 31601247]; 5-aza-2'-deoxycytidine [PMID 21856257]; benzo[a]pyrene [PMID 27901495]; butanal [PMID 26079696]; paracetamol [PMID 29067470]; propanal [PMID 26079696]; silicon dioxide [PMID 25895662]; valproic acid [PMID 29154799].